FCGR1A
Type: protein
Organism: Homo sapiens
Identifier: P12314
Protein name: High affinity immunoglobulin gamma Fc receptor I

Curated causal relations that act on it:
1. Immune complexes (stimulus) up-regulates the activity of FCGR1A (indirect).
  Evidence (PMID 18064051; Homo sapiens, macrophage): Immune complexes bind to activating Fc receptors (FcR) and inhibitory FcRs that are expressed by innate immune effector cells such as basophils, mast cells, neutrophils, monocytes and macrophages, in which they trigger the indicated effector responses.
2. SPI1 (Transcription factor PU.1) increases the expression of FCGR1A by transcriptional regulation (indirect).
  Evidence (PMID 12393465; Homo sapiens): In patients with t(8;21), expression of the cell surface markers CD11b, CD14, and CD64 was less in comparison to patients without t(8;21) (Figure 5B). CD14 and CD64 promoters have putative PU.1 binding sites but not AML1-, C/EBPα-, or MEF-binding sites suggesting that down-regulation of the function of PU.1 by AML1-ETO could possibly be an important step in progression toward leukemia.
3. porfimer (chemical) down-regulates the activity of FCGR1A by chemical inhibition.
  Evidence (PMID 2544592; Homo sapiens, monocyte): Inhibition of the high affinity Fc receptor (Fc gamma RI) on human monocytes by porphyrin photosensitization is highly specific and mediated by the generation of superoxide radicals.